Transporter (Ncx1) - receptor complex
Rattus norvegicus, CORUM

The experimental data support the idea that in neurons and glia PM microdomains containing Ncx1 and Na+ pumps with alpha2 or alpha3 subunits form Ca2+ signaling complexes with underlying ER containing Serca2 (=Atp2a2) and IP(3)R-1 (=Itpr1).

Synonyms: Plasma membrane - cytoskeleton - endoplasmic reticulum complex
Functions: calcium-mediated signaling
Purification: coimmunoprecipitation
Reference: PMID 14593108

Subunits (5):
- Ank2 (ankyrin 2): Ankyrin 
- Atp2a2 (ATPase sarcoplasmic/endoplasmic reticulum Ca2+ transporting 2): Sarcoplasmic/endoplasmic reticulum calcium ATPase 2 
- Itpr1 (inositol 1,4,5-trisphosphate receptor, type 1): Inositol 1,4,5-trisphosphate receptor type 1
- Slc8a1 (solute carrier family 8 member A1): Sodium/calcium exchanger 1
- Sptan1 (spectrin, alpha, non-erythrocytic 1): Spectrin alpha chain, non-erythrocytic 1
